# Pnpla2, patatin-like phospholipase domain containing 2 (Mus musculus)

Lipid-related gene in the LIPID MAPS Proteome Database (LMP006587). Gene ID 66853. UniProt Q8BJ56.

Synonyms: 0610039C21Rik; 1110001C14Rik; Atgl; TTS-2.2
Alternate names: patatin-like phospholipase domain-containing protein 2; desnutrin; triglyceride hydrolase; adipose triglyceride lipase; transport-secretion protein
Map Location: 7 F5 7
EC Number: 3.1.1.3
Catalytic Activity: Triacylglycerol + H(2)O = diacylglycerol + a carboxylate. {ECO:0000269 PubMed:16679289}.
Disruption Phenotype: Mice show increased adipose mass and triacylglycerol deposition in multiple tissues. They accumulate large amounts of lipid in the heart, causing cardiac dysfunction and premature death. {ECO:0000269 PubMed:16675698}.
Enzyme Regulation: Stimulated by PKA-dependent PLIN phosphorylation. {ECO:0000269 PubMed:15550674, ECO:0000269 PubMed:17074755, ECO:0000269 PubMed:17114792}.
Function: Catalyzes the initial step in triglyceride hydrolysis in adipocyte and non-adipocyte lipid droplets. Also has acylglycerol transacylase activity. May act coordinately with LIPE/HLS within the lipolytic cascade. Regulates adiposome size and may be involved in the degradation of adiposomes. May play an important role in energy homeostasis. May play a role in the response of the organism to starvation, enhancing hydrolysis of triglycerides and providing free fatty acids to other tissues to be oxidized in situations of energy depletion. {ECO:0000269 PubMed:15337759, ECO:0000269 PubMed:15550674, ECO:0000269 PubMed:16150821, ECO:0000269 PubMed:16675698, ECO:0000269 PubMed:16679289, ECO:0000269 PubMed:17074755}.
Induction: Transiently induced during fasting. cAMP and glucagon may not be involved in the induction during fasting. Induced by dexamethasone. Down-regulated by insulin, isoprotenerol and TNF- alfa. Expression is not affected by glucose and by growth hormone. Expression is reduced in fasted leptin deficient mouse (ob/ob), an obese mouse model. Expression is not affected in fed ob/ob mouse. {ECO:0000269 PubMed:15337759, ECO:0000269 PubMed:16009485, ECO:0000269 PubMed:16150821, ECO:0000269 PubMed:16380488, ECO:0000269 PubMed:16705060}.
Pathway: Glycerolipid metabolism; triacylglycerol degradation.
Ptm: Phosphorylation at Ser-406 by PKA is increased during fasting and moderate intensity exercise, and moderately increases lipolytic activity. {ECO:0000269 PubMed:15550674, ECO:0000269 PubMed:22733971}.
Similarity: Contains 1 patatin domain. {ECO:0000305}.
Subcellular Location: Lipid droplet. Cell membrane; Single-pass type II membrane protein.
Subunit: Interacts with ABHD5; this association stimulates PNPLA2 triglyceride hydrolase activity. Interacts with SERPINF1; interacts at one site of interaction (By similarity). Despite a colocalization in lipid droplets, it probably does not interact with PLIN. Interacts with PLIN5; prevents interaction with ABHD5. {ECO:0000250, ECO:0000269 PubMed:16679289, ECO:0000269 PubMed:17189257, ECO:0000269 PubMed:21148142, ECO:0000269 PubMed:21393244}.
Tissue Specificity: Expressed at high levels in white and brown adipose tissue, and to a lesser degree in testis and cardiac muscle. Barely detected in liver, spleen, thymus, kidney, skeletal muscle, and brain. Among the white adipose depots, gonadal fat showed the highest level of expression compared with inguinal and renal white adipose tissues. {ECO:0000269 PubMed:15337759, ECO:0000269 PubMed:15550674, ECO:0000269 PubMed:16150821, ECO:0000269 PubMed:16705060}.
KEGG pathways: Glycerolipid metabolism
Reactome pathways: Acyl chain remodeling of DAG and TAG
GO function: triglyceride lipase activity (IDA)
GO process: lipid particle organization (IMP); lipid storage (IMP); negative regulation of sequestering of triglyceride (IDA); positive regulation of triglyceride catabolic process (IDA); triglyceride catabolic process (IMP)
GO component: cytosol (IDA); integral component of membrane (IEA); intracellular membrane-bounded organelle (IEA); lipid particle (IDA); plasma membrane (IEA)
Domains: Acyl transferase/acyl hydrolase/lysophospholipase; Patatin/Phospholipase A2-related